Organism: Trichoderma reesei (Filamentous fungus) (Hypocrea jecorina)

Sub-pathway: pyruvate from D-glyceraldehyde 3-phosphate
Step 2 of 5: Phosphoglycerate kinase, gene pgk1, UniProt P14228, EC 2.7.2.3
  (2R)-3-phosphoglycerate + ATP = (2R)-3-phospho-glyceroyl phosphate + ADP [RHEA:14801]
  Cofactors: Mg(2+)
  Location: Cytoplasm. Mitochondrion
  Evidence for the pathway: by similarity
Step 5 of 5: Pyruvate kinase, gene pki1, UniProt P31865, EC 2.7.1.40
  pyruvate + ATP = phosphoenolpyruvate + ADP + H(+) [RHEA:18157]
  Cofactors: Mg(2+), K(+)

Pathway: glycolysis (carbohydrate degradation) in Trichoderma reesei (Filamentous fungus) (Hypocrea jecorina).
